Pathway figure: Dietary Polyphenols as Therapeutic Intervention for Alzheimer’s Disease: A Mechanistic Insight
Paper: Dietary Polyphenols as Therapeutic Intervention for Alzheimer’s Disease: A Mechanistic Insight. Syed Nasir Abbas Bukhari. Antioxidants (Basel). 2022 Mar;11(3):554. PMC8945272, F5

Caption: Dietary Polyphenols Influencing Amyloid Precursor Protein (APP) processing by modulating non-amyloidogenic pathway and amyloidogenic pathway.
